diallyl disulfide
Mus musculus, Comparative Toxicogenomics Database, MeSH C028009

Diallyl disulfide results in increased expression of mRNA:
- Gclc, Gclm, Hmox1, Nqo1 (PMID 34896185)

Diallyl disulfide results in decreased expression of protein:
- Bdnf (PMID 23732363)
- Cyp2e1 (PMID 10774820)
- Keap1 (PMID 34896185)

Diallyl disulfide results in increased expression of protein:
- Gclc, Hmox1, Nqo1 (PMID 34896185)

Diallyl disulfide results in decreased expression of protein modified form:
- Creb1 (PMID 23732363)

Diallyl disulfide results in decreased degradation of protein:
- Nfe2l2 (PMID 34896185)

Diallyl disulfide results in decreased expression of mRNA:
- Nfe2l2 (PMID 34896185)

Diallyl disulfide results in decreased secretion of protein:
- Tnf (PMID 34896185)

Interactions in context:
- diallyl disulfide inhibits the reaction [Ethanol results in decreased expression of ADH1 protein] (PMID 35526736)
- diallyl disulfide inhibits the reaction [Ethanol results in decreased expression of ALDH2 protein] (PMID 35526736)
- diallyl disulfide inhibits the reaction [[Ethanol co-treated with Lipopolysaccharides] results in increased expression of CASP1 protein] (PMID 35526736)
- diallyl disulfide inhibits the reaction [[Ethanol co-treated with Lipopolysaccharides] results in increased expression of CASP1 protein modified form] (PMID 35526736)
- diallyl disulfide inhibits the reaction [Ethanol results in increased expression of CASP1 protein] (PMID 35526736)
- diallyl disulfide inhibits the reaction [Ethanol results in increased expression of CASP1 protein modified form] (PMID 35526736)
- diallyl disulfide inhibits the reaction [lipopolysaccharide, Escherichia coli O111 B4 results in increased cleavage of CASP1 protein] (PMID 34896185)
- diallyl disulfide inhibits the reaction [lipopolysaccharide, Escherichia coli O111 B4 results in increased expression of CCL2 mRNA] (PMID 34896185)
- diallyl disulfide inhibits the reaction [[Ethanol co-treated with Lipopolysaccharides] results in decreased expression of CPT1A protein] (PMID 35526736)
- diallyl disulfide inhibits the reaction [Ethanol results in decreased expression of CPT1A protein] (PMID 35526736)
- diallyl disulfide inhibits the reaction [Ethanol results in increased expression of CYP2E1 protein] (PMID 35526736)
- [diallyl disulfide results in decreased expression of CYP2E1 protein] which results in decreased metabolism of and results in decreased susceptibility to Trichloroethylene (PMID 10774820)
- diallyl disulfide inhibits the reaction [Ethanol results in decreased expression of FASN protein] (PMID 35526736)
- [diallyl disulfide co-treated with lipopolysaccharide, Escherichia coli O111 B4] results in increased expression of GCLC protein (PMID 34896185)
- diallyl disulfide inhibits the reaction [lipopolysaccharide, Escherichia coli O111 B4 results in decreased expression of GCLC mRNA] (PMID 34896185)
- diallyl disulfide inhibits the reaction [lipopolysaccharide, Escherichia coli O111 B4 results in decreased expression of GCLC protein] (PMID 34896185)
- NFE2L2 protein affects the reaction [diallyl disulfide inhibits the reaction [lipopolysaccharide, Escherichia coli O111 B4 results in decreased expression of GCLC mRNA]] (PMID 34896185)
- diallyl disulfide promotes the reaction [lipopolysaccharide, Escherichia coli O111 B4 results in increased expression of GCLM mRNA] (PMID 34896185)
- NFE2L2 protein affects the reaction [diallyl disulfide promotes the reaction [lipopolysaccharide, Escherichia coli O111 B4 results in increased expression of GCLM mRNA]] (PMID 34896185)
- diallyl disulfide inhibits the reaction [lipopolysaccharide, Escherichia coli O111 B4 results in increased activity of GPT protein] (PMID 34896185)
- [diallyl disulfide co-treated with lipopolysaccharide, Escherichia coli O111 B4] results in increased expression of HMOX1 protein (PMID 34896185)
- diallyl disulfide promotes the reaction [lipopolysaccharide, Escherichia coli O111 B4 results in increased expression of HMOX1 mRNA] (PMID 34896185)
- NFE2L2 protein affects the reaction [diallyl disulfide promotes the reaction [lipopolysaccharide, Escherichia coli O111 B4 results in increased expression of HMOX1 mRNA]] (PMID 34896185)
- diallyl disulfide inhibits the reaction [[Ethanol co-treated with Lipopolysaccharides] results in increased expression of IL1B protein] (PMID 35526736)
- diallyl disulfide inhibits the reaction [Ethanol results in increased expression of IL1B protein] (PMID 35526736)
- diallyl disulfide inhibits the reaction [lipopolysaccharide, Escherichia coli O111 B4 results in increased expression of IL1B protein] (PMID 34896185)
- diallyl disulfide inhibits the reaction [[Lipopolysaccharides co-treated with Uric Acid] results in increased secretion of IL1B protein] (PMID 36796188)
- diallyl disulfide inhibits the reaction [lipopolysaccharide, Escherichia coli O111 B4 results in increased expression of IL6 mRNA] (PMID 34896185)
- diallyl disulfide promotes the reaction [lipopolysaccharide, Escherichia coli O111 B4 results in decreased expression of KEAP1 protein] (PMID 34896185)
- diallyl disulfide inhibits the reaction [lipopolysaccharide, Escherichia coli O111 B4 results in increased phosphorylation of MAPK1 protein] (PMID 34896185)
- diallyl disulfide inhibits the reaction [lipopolysaccharide, Escherichia coli O111 B4 results in increased phosphorylation of MAPK3 protein] (PMID 34896185)
- diallyl disulfide inhibits the reaction [lipopolysaccharide, Escherichia coli O111 B4 results in increased phosphorylation of MAPK8 protein] (PMID 34896185)
- diallyl disulfide affects the reaction [lipopolysaccharide, Escherichia coli O111 B4 results in decreased expression of NFE2L2 protein] (PMID 34896185)
- diallyl disulfide inhibits the reaction [Ethanol affects the expression of NFE2L2 protein] (PMID 35526736)
- diallyl disulfide results in increased expression of and affects the localization of NFE2L2 protein (PMID 34896185)
- NFE2L2 protein affects the reaction [diallyl disulfide inhibits the reaction [lipopolysaccharide, Escherichia coli O111 B4 results in decreased expression of NQO1 mRNA]] (PMID 34896185)
- NFE2L2 protein affects the reaction [diallyl disulfide inhibits the reaction [lipopolysaccharide, Escherichia coli O111 B4 results in increased expression of TNF mRNA]] (PMID 34896185)
- diallyl disulfide inhibits the reaction [[Ethanol co-treated with Lipopolysaccharides] results in increased expression of NFKBIA protein modified form] (PMID 35526736)
- diallyl disulfide inhibits the reaction [Ethanol results in increased expression of NFKBIA protein modified form] (PMID 35526736)
- diallyl disulfide inhibits the reaction [lipopolysaccharide, Escherichia coli O111 B4 results in increased phosphorylation of NFKBIA protein] (PMID 34896185)
- diallyl disulfide inhibits the reaction [[Ethanol co-treated with Lipopolysaccharides] results in increased expression of NLRP3 protein] (PMID 35526736)
- diallyl disulfide inhibits the reaction [Ethanol results in increased expression of NLRP3 protein] (PMID 35526736)
- diallyl disulfide inhibits the reaction [lipopolysaccharide, Escherichia coli O111 B4 results in increased expression of NLRP3 protein] (PMID 34896185)
- diallyl disulfide inhibits the reaction [[Ethanol co-treated with Lipopolysaccharides] results in increased expression of NOS2 protein] (PMID 35526736)
- diallyl disulfide inhibits the reaction [Ethanol results in increased expression of NOS2 protein] (PMID 35526736)
- diallyl disulfide inhibits the reaction [lipopolysaccharide, Escherichia coli O111 B4 results in increased expression of NOS2 mRNA] (PMID 34896185)
- diallyl disulfide inhibits the reaction [Ethanol results in increased expression of NQO1 protein] (PMID 35526736)
- diallyl disulfide inhibits the reaction [lipopolysaccharide, Escherichia coli O111 B4 results in decreased expression of NQO1 mRNA] (PMID 34896185)
- diallyl disulfide inhibits the reaction [lipopolysaccharide, Escherichia coli O111 B4 results in decreased expression of NQO1 protein] (PMID 34896185)
- diallyl disulfide promotes the reaction [lipopolysaccharide, Escherichia coli O111 B4 results in increased expression of NQO1 protein] (PMID 34896185)
- diallyl disulfide inhibits the reaction [[Ethanol co-treated with Lipopolysaccharides] results in decreased expression of PPARA protein] (PMID 35526736)
- diallyl disulfide inhibits the reaction [Ethanol results in decreased expression of PPARA protein] (PMID 35526736)
- diallyl disulfide inhibits the reaction [[Ethanol co-treated with Lipopolysaccharides] results in increased expression of PTGS2 protein] (PMID 35526736)
- diallyl disulfide inhibits the reaction [Ethanol results in increased expression of PTGS2 protein] (PMID 35526736)
- diallyl disulfide inhibits the reaction [[Ethanol co-treated with Lipopolysaccharides] results in increased expression of PYCARD protein] (PMID 35526736)
- diallyl disulfide inhibits the reaction [Ethanol results in increased expression of PYCARD protein] (PMID 35526736)
- diallyl disulfide inhibits the reaction [[Ethanol co-treated with Lipopolysaccharides] results in increased expression of RELA protein modified form] (PMID 35526736)
- diallyl disulfide inhibits the reaction [Ethanol results in increased expression of RELA protein] (PMID 35526736)
- diallyl disulfide inhibits the reaction [Ethanol results in increased expression of RELA protein modified form] (PMID 35526736)
- diallyl disulfide inhibits the reaction [lipopolysaccharide, Escherichia coli O111 B4 results in increased phosphorylation of RELA protein] (PMID 34896185)
- diallyl disulfide inhibits the reaction [Ethanol results in increased expression of SREBF1 protein] (PMID 35526736)
- diallyl disulfide inhibits the reaction [[Ethanol co-treated with Lipopolysaccharides] results in increased secretion of TNF protein] (PMID 35526736)
- diallyl disulfide inhibits the reaction [Ethanol results in increased secretion of TNF protein] (PMID 35526736)
- diallyl disulfide inhibits the reaction [lipopolysaccharide, Escherichia coli O111 B4 results in increased expression of TNF mRNA] (PMID 34896185)
- diallyl disulfide inhibits the reaction [lipopolysaccharide, Escherichia coli O111 B4 results in increased expression of TNF protein] (PMID 34896185)
- diallyl disulfide inhibits the reaction [Ethanol results in decreased expression of TXNRD1 protein] (PMID 35526736)

Effects on cell and tissue processes:
- diallyl disulfide inhibits the reaction [[[Ethanol co-treated with Lipopolysaccharides] results in increased negative regulation of peptidyl-threonine phosphorylation] which results in decreased [acetyl-CoA carboxylase] kinase activity], in Hepatocytes, Cell Line (PMID 35526736)
- diallyl disulfide inhibits the reaction [[Ethanol results in increased negative regulation of peptidyl-threonine phosphorylation] which results in decreased [acetyl-CoA carboxylase] kinase activity], in Liver (PMID 35526736)
- diallyl disulfide inhibits the reaction [[Ethanol results in decreased intestinal epithelial structure maintenance] which results in increased epithelial fluid transport], in Intestine, Small, Intestinal Mucosa (PMID 35526736)
- diallyl disulfide inhibits the reaction [[[Ethanol results in decreased intestinal epithelial structure maintenance] which results in increased epithelial fluid transport] which results in increased transport of Lipopolysaccharides], in Intestine, Small, Intestinal Mucosa (PMID 35526736)
- diallyl disulfide inhibits the reaction [Ethanol results in increased glutathione metabolic process], in Liver (PMID 35526736)
- diallyl disulfide inhibits the reaction [[Ethanol results in increased glutathione metabolic process] which results in decreased abundance of Glutathione], in Liver (PMID 35526736)
- diallyl disulfide inhibits the reaction [[Ethanol results in increased glutathione metabolic process] which results in increased abundance of Glutathione Disulfide], in Liver (PMID 35526736)
- diallyl disulfide results in increased host-mediated regulation of intestinal microbiota composition, in Feces (PMID 35526736)
- diallyl disulfide inhibits the reaction [lipopolysaccharide, Escherichia coli O111 B4 results in increased inflammatory response], in Liver (PMID 34896185)
- diallyl disulfide inhibits the reaction [Ethanol results in decreased intestinal epithelial structure maintenance], in Intestine, Small, Intestinal Mucosa (PMID 35526736)
- diallyl disulfide inhibits the reaction [lipopolysaccharide, Escherichia coli O111 B4 results in increased L-aspartate:2-oxoglutarate aminotransferase activity], in Serum (PMID 34896185)
- [diallyl disulfide co-treated with Clotrimazole] inhibits the reaction [lead acetate results in increased lipid oxidation], in Erythrocytes (PMID 22033380)
- diallyl disulfide inhibits the reaction [Ethanol results in increased lipid oxidation], in Liver (PMID 35526736)
- diallyl disulfide inhibits the reaction [[Ethanol results in increased lipid oxidation] which results in increased abundance of Malondialdehyde], in Liver (PMID 35526736)
- diallyl disulfide inhibits the reaction [lead acetate results in increased lipid oxidation], in Erythrocytes (PMID 22033380)
- diallyl disulfide affects negative regulation of cell population proliferation, in Dentate Gyrus, Neural Stem Cells (PMID 23732363)
- diallyl disulfide affects negative regulation of CREB transcription factor activity, in Hippocampus (PMID 23732363)
- diallyl disulfide affects negative regulation of ERK1 and ERK2 cascade, in Hippocampus (PMID 23732363)
- diallyl disulfide affects negative regulation of neurogenesis, in Hippocampus (PMID 23732363)
- diallyl disulfide inhibits the reaction [[Ethanol co-treated with Lipopolysaccharides] results in increased negative regulation of peptidyl-threonine phosphorylation], in Hepatocytes, Cell Line (PMID 35526736)
- diallyl disulfide inhibits the reaction [Ethanol results in increased negative regulation of peptidyl-threonine phosphorylation], in Liver (PMID 35526736)
- diallyl disulfide inhibits the reaction [[[Lipopolysaccharides co-treated with Uric Acid] affects nitric oxide metabolic process] which results in increased abundance of Nitric Oxide], in RAW 264.7 Cells (PMID 36796188)
- diallyl disulfide inhibits the reaction [[[Lipopolysaccharides co-treated with Uric Acid] affects nitric oxide metabolic process] which results in increased abundance of Nitric Oxide], in Bone Marrow Cells, Macrophages, Cells, Cultured (PMID 36796188)
- diallyl disulfide affects nitric oxide transport, in RAW 264.7 Cells (PMID 34896185)
- [diallyl disulfide affects nitric oxide transport] which results in decreased secretion of Nitric Oxide, in RAW 264.7 Cells (PMID 34896185)
- diallyl disulfide inhibits the reaction [[lipopolysaccharide, Escherichia coli O111 B4 affects nitric oxide transport] which results in increased secretion of Nitric Oxide], in RAW 264.7 Cells (PMID 34896185)
- NFE2L2 protein affects the reaction [diallyl disulfide inhibits the reaction [[lipopolysaccharide, Escherichia coli O111 B4 affects nitric oxide transport] which results in increased secretion of Nitric Oxide]], in RAW 264.7 Cells (PMID 34896185)
- [diallyl disulfide co-treated with Clotrimazole] inhibits the reaction [lead acetate results in increased positive regulation of apoptotic process], in Erythrocytes (PMID 22033380)
- diallyl disulfide inhibits the reaction [Ethanol results in increased positive regulation of apoptotic process], in Liver (PMID 35526736)
- diallyl disulfide inhibits the reaction [lead acetate results in increased positive regulation of apoptotic process], in Erythrocytes (PMID 22033380)
- diallyl disulfide inhibits the reaction [[Ethanol co-treated with Lipopolysaccharides] results in increased positive regulation of I-kappaB kinase/NF-kappaB signaling], in Hepatocytes, Cell Line, Macrophages, Cell Line, Tumor (PMID 35526736)
- diallyl disulfide inhibits the reaction [Ethanol results in increased positive regulation of I-kappaB kinase/NF-kappaB signaling], in Liver (PMID 35526736)
- diallyl disulfide inhibits the reaction [[Ethanol co-treated with Lipopolysaccharides] results in increased positive regulation of macrophage activation], in Macrophages, Cell Line, Tumor (PMID 35526736)
- diallyl disulfide inhibits the reaction [Ethanol results in increased positive regulation of macrophage activation], in Liver, Macrophages (PMID 35526736)
- diallyl disulfide inhibits the reaction [[Ethanol results in increased positive regulation of macrophage activation] which results in increased expression of ADGRE1 mRNA], in Liver, Macrophages (PMID 35526736)
- diallyl disulfide inhibits the reaction [[Ethanol results in increased positive regulation of macrophage activation] which results in increased expression of ADGRE1 protein], in Liver, Macrophages (PMID 35526736)
- diallyl disulfide inhibits the reaction [[Ethanol results in increased positive regulation of macrophage activation] which results in increased expression of CCL2 mRNA], in Liver (PMID 35526736)
- diallyl disulfide inhibits the reaction [[Ethanol results in increased positive regulation of macrophage activation] which results in increased expression of IL1B mRNA], in Liver (PMID 35526736)
- diallyl disulfide inhibits the reaction [[Ethanol results in increased positive regulation of macrophage activation] which results in increased expression of IL6 mRNA], in Liver (PMID 35526736)
- diallyl disulfide inhibits the reaction [[Ethanol results in increased positive regulation of macrophage activation] which results in increased expression of NOS2 mRNA], in Liver (PMID 35526736)
- diallyl disulfide inhibits the reaction [[Ethanol results in increased positive regulation of macrophage activation] which results in increased expression of TNF mRNA], in Liver (PMID 35526736)
- diallyl disulfide inhibits the reaction [Ethanol results in increased positive regulation of macrophage chemotaxis], in Liver, Macrophages (PMID 35526736)
- diallyl disulfide inhibits the reaction [Ethanol results in increased positive regulation of neutrophil extravasation], in Liver, Neutrophils (PMID 35526736)
- [diallyl disulfide co-treated with Clotrimazole] inhibits the reaction [lead acetate results in increased positive regulation of reactive oxygen species biosynthetic process], in Erythrocytes (PMID 22033380)
- diallyl disulfide inhibits the reaction [lead acetate results in increased positive regulation of reactive oxygen species biosynthetic process], in Erythrocytes (PMID 22033380)
- diallyl disulfide affects protein import into nucleus, in RAW 264.7 Cells (PMID 34896185)
- [diallyl disulfide affects protein import into nucleus] which results in increased import of NFE2L2 protein, in RAW 264.7 Cells (PMID 34896185)
- diallyl disulfide inhibits the reaction [[lipopolysaccharide, Escherichia coli O111 B4 affects reactive oxygen species metabolic process] which results in increased abundance of Reactive Oxygen Species], in RAW 264.7 Cells (PMID 34896185)
- diallyl disulfide inhibits the reaction [[Ethanol co-treated with Lipopolysaccharides] results in decreased triglyceride homeostasis], in Hepatocytes, Cell Line (PMID 35526736)
- diallyl disulfide inhibits the reaction [[[Ethanol co-treated with Lipopolysaccharides] results in decreased triglyceride homeostasis] which results in increased abundance of Triglycerides], in Hepatocytes, Cell Line (PMID 35526736)
- diallyl disulfide inhibits the reaction [Ethanol results in decreased triglyceride homeostasis], in Liver (PMID 35526736)
- diallyl disulfide inhibits the reaction [Ethanol results in decreased triglyceride homeostasis], in Serum (PMID 35526736)
- diallyl disulfide inhibits the reaction [[Ethanol results in decreased triglyceride homeostasis] which results in increased abundance of Triglycerides], in Liver (PMID 35526736)
- diallyl disulfide inhibits the reaction [[Ethanol results in decreased triglyceride homeostasis] which results in increased abundance of Triglycerides], in Serum (PMID 35526736)
